Organism: Homo sapiens

## Subunits
Serine/threonine-protein kinase B-raf (BRAF, UniProt P15056), EC 2.7.11.1. Involved in the transduction of mitogenic signals from the cell membrane to the nucleus. May play a role in the postsynaptic responses of hippocampal neuron
Kinase suppressor of Ras 1 (KSR1, UniProt Q8IVT5). Location-regulated scaffolding protein connecting MEK to RAF. Promotes MEK and RAF phosphorylation and activity through assembly of an activated signaling complex. By itself, it has no demonstrated kinase activity

Enzyme or complex: KSR1-BRAF-MEK complex